# Helicobacter pylori pathogenicity signature, cagA pathogenicity island
KEGG module M00564
Type: Signature module

## Required orthologs, block by block
(1) cytotoxicity-associated immunodominant antigen (cagA, K15842)
(2) cag pathogenicity island protein 1 (cag1, K12086)
(3) optionally cag pathogenicity island protein 2 (cag2, K12087)
(4) cag pathogenicity island protein 3 (cag3, K12088)
(5) cag pathogenicity island protein 4 (cag4, K12089)
(6) cag pathogenicity island protein 5 (cag5, K12090)
(7) type IV secretion system protein VirB11 (virB11, lvhB11, K03196)
(8) cag pathogenicity island protein 6 (cag6, K12091)
(9) optionally cag pathogenicity island protein 7 (cag7, K12092)
(10) cag pathogenicity island protein 8 (cag8, K12093)
(11) cag pathogenicity island protein 9 (cag9, K12094)
(12) cag pathogenicity island protein 10 (cag10, K12095)
(13) cag pathogenicity island protein 11 (cag11, K12096)
(14) cag pathogenicity island protein 12 (cag12, K12097)
(15) cag pathogenicity island protein 13 (cag13, K12098)
(16) optionally cag pathogenicity island protein 14 (cag14, K12099)
(17) optionally cag pathogenicity island protein 15 (cag15, K12100)
(18) cag pathogenicity island protein 16 (cag16, K12101)
(19) cag pathogenicity island protein 17 (cag17, K12102)
(20) cag pathogenicity island protein 18 (cag18, K12103)
(21) cag pathogenicity island protein 19 (cag19, K12104)
(22) cag pathogenicity island protein 20 (cag20, K12105)
(23) cag pathogenicity island protein 21 (cag21, K12106)
(24) cag pathogenicity island protein 22 (cag22, K12107)
(25) cag pathogenicity island protein 23 (cag23, K12108)
(26) cag pathogenicity island protein 24 (cag24, K12109)
(27) cag pathogenicity island protein 25 (cag25, K12110)

## Logical definition
K15842 K12086 -K12087 K12088 K12089 K12090 K03196 K12091 -K12092 K12093 K12094 K12095 K12096 K12097 K12098 -K12099 -K12100 K12101 K12102 K12103 K12104 K12105 K12106 K12107 K12108 K12109 K12110

## Pathways
Epithelial cell signaling in Helicobacter pylori infection (map05120)
